Pathway figure: Disorders of Sex Development of Adrenal Origin
Paper: Disorders of Sex Development of Adrenal Origin. Gabriela P. Finkielstain, et al. Front Endocrinol (Lausanne). 2021;12:770782. PMC8720965, F4
Possible Homo sapiens genes, matched automatically to the figure's text: AKR1C2, POR, AKR1C3

Caption: The alternative or “backdoor” pathway of androgen synthesis and the 11-oxygentaed androgens. In the “backdoor” pathway, progesterone is converted to 5α-dihydroprogesterone (DHP) by 5α-reductase type 1 (5α-Red 1) and subsequently reduced to allopregnanolone by 3α-hydroxysteroid dehydrogenase (3α-HSD) encoded by either AKR1C2 or AKR1C4. Similarly, 17-hysroxyprogetserone (17OH-progesterone) is converted to 5α-17-hydroxy DHP and to 17hydroxy-allopregnanolone (17OH Allopregnanolone). Cytochrome P450c17, though its 17,20 lyase activity, catalyzes 17OH Allopregnanolone conversion to androsterone. Subsequently, androsterone can be metabolized by adrenal 17β-hydroxysteroid dehydrogenase type 5 (17βHSD5) to yield androstanediol, which is oxidized by 3α-HSD encoded by AKR1C2 and finally transformed to dihydrotestosterone (DHT) by 17βHSD type 6 (also known as retinol dehydrogenase or RoDH), without involving testosterone. Blockage of cortisol synthesis resulting in the accumulation of 17-hydroxyprogesterone and androstenedione leads to the synthesis of 11-oxygenated androgens: the 11β-hydroxylase activity of cytochrome P450c11β catalyzes the conversion of androstenedione and testosterone to 11-hydroxyandrostenedione (11OH-androstenedione) and 11-hydroxytestosterone (11OH-testosterone), respectively. Subsequently, 11β-hydroxysteroid dehydrogenase type 2 (11βHSD2) converts them to 11keto-androstenedione and 11keto-testosterone. Finally, 5α-Red 1 leads to the synthesis of 11-hydroxy-DHT and 11-keto-DHT.
